chloroxylenol
Homo sapiens, Comparative Toxicogenomics Database, MeSH C007027

Chloroxylenol affects the activity of protein polymorphism:
- SCN4A (PMID 11282107)

Interactions in context:
- chloroxylenol inhibits the reaction [[6-fluorotestosterone co-treated with Norgestrel] binds to and results in increased activity of AR protein] (PMID 33049310)
- chloroxylenol binds to and results in increased activity of ESR1 protein (PMID 33049310)
- chloroxylenol binds to and results in increased activity of ESR2 protein (PMID 33049310)
- chloroxylenol binds to and results in increased activity of NR1I2 protein (PMID 33049310)
- chloroxylenol binds to and results in increased activity of PPARG protein (PMID 33049310)
- chloroxylenol binds to and results in decreased activity of SCN4A protein (PMID 14662728)
- chloroxylenol binds to and results in increased activity of THRB protein (PMID 33049310)
